Gpr158 (MGI:MGI:2441697)
GO-CAM causal activity model. Organism: Mus musculus.

Annotated activities:
- Gpr158 acts causally upstream of or within protein localization to plasma membrane [direct assay: PMID 22689652]
- Gpr158 acts causally upstream of or within G protein-coupled receptor signaling pathway [genetic interaction: PMID 22689652]
- Gpr158 has protein binding; input Gnb5; occurs in brain [physical interaction: PMID 22689652]
- Gpr158 has protein binding; input Rgs6; occurs in brain [physical interaction: PMID 22689652]
- Gpr158 has protein binding; input Rgs7; occurs in brain [physical interaction: PMID 22689652]
Other statements:
- Gpr158 (located in membrane) [direct assay: PMID 22689652]